Relations of Homo sapiens 3-hydroxydodecanoylcarnitine in Recon X, through Pathway Commons
These relations were computed from reaction records, so a cited paper may support only one of the underlying steps.

3-hydroxydodecanoylcarnitine is produced from (R)-carnitine [PMID 44]; (S)-3-hydroxylauroyl-CoA [PMID 44].
3-hydroxydodecanoylcarnitine is used to produce (R)-carnitine [PMID 44]; (S)-3-hydroxylauroyl-CoA [PMID 44].
3-hydroxydodecanoylcarnitine reacts with coenzyme A(4-) [PMID 44].